Mup4 (MGI:MGI:97236)
Organism: Mus musculus
Type: Gene Ontology causal activity model

Annotated activities:
- Mup4 has protein binding; input Aqp5 [physical interaction: PMID 18696337]
Other statements:
- Mup4 (located in extracellular region) [direct assay: PMID 2824995]